Glyceraldehyde-3-phosphate dehydrogenase (gene GAP, UniProt P0C0G6, HMDBP13164); also called GAPDH, NAD-dependent glyceraldehyde-3-phosphate dehydrogenase, Plasmin receptor, Plasminogen-binding protein

Organism: Streptococcus pyogenes
EC: 1.2.1.12
Specific function: Also binds human plasminogen.Catalyzes the oxidative phosphorylation of glyceraldehyde 3-phosphate (G3P) to 1,3-bisphosphoglycerate (BPG) using the cofactor NAD. The first reaction step involves the formation of a hemiacetal intermediate between G3P and a cysteine residue, and this hemiacetal intermediate is then oxidized to a thioester, with concomitant reduction of NAD to NADH. The reduced NADH is then exchanged with the second NAD, and the thioester is attacked by a nucleophilic inorganic phosphate to produce BPG.
Domains: Gp_dh_C (PF02800), Gp_dh_N (PF00044)

Reactions:
reaction R01061 (experimental data)

Pathways:
glycolysis

Associated metabolites:
Hemiacetal

Gene Ontology:
Biological process: NADH regeneration; glycolysis; glucose metabolic process
Cellular component: cytoplasm
Molecular function: protease binding; glyceraldehyde-3-phosphate dehydrogenase (NAD+) (phosphorylating) activity; NAD binding; NADP binding

References:
PMID 1322883